# Very-long-chain mannosylinositol phospho-(2'R)-2'-hydroxyphytoceramide
KEGG compound C22184
Also called: Very-long-chain mannosylinositol phospho-alpha-hydroxyphytoceramide

Properties:
Formula: C32H61NO18PR

Reactions:
GDP-mannose + Very-long-chain inositol phospho-(2'R)-2'-hydroxyphytoceramide <=> Very-long-chain mannosylinositol phospho-(2'R)-2'-hydroxyphytoceramide + GDP (R12472, EC 2.4.1.370)

Comment:
Generic compound in reaction hierarchy

Cross-references:
PubChem: 405226375
